Relations of Homo sapiens STMP1 in Comparative Toxicogenomics Database, through Pathway Commons

STMP1 is affected by Copper [PMID 20971185]; bisphenol A [PMID 25047013, 32145629]; cadmium dichloride [PMID 26472689]; cyclosporin A [PMID 25562108]; valproic acid [PMID 23179753].